23S-rRNA-2-O-methyladenosine1067 (cpd21930) in ModelSEED biochemistry

formula C11H13N5O10P2R2, charge -2; SMILES *OP(=O)([O-])OC[C@H]1O[C@@H](n2cnc3c(N)nc(C)nc32)[C@H](O)[C@@H]1OP(=O)([O-])O*

Synonyms: 2-O-methyladenosine1067 in 23S rRNA; a 2-methyladenine37 in tRNA; tRNA-2methyladenine-37

MetaCyc 23S-rRNA-2-O-methyladenosine1067, tRNA-2methyladenine-37

Formed in:
- S-Adenosyl-L-methionine + 23S-rRNA-adenosine-1067 <=> S-Adenosyl-homocysteine + H+ + 23S-rRNA-2-O-methyladenosine1067 (rxn22927, EC 2.1.1.230)
- 2 S-Adenosyl-L-methionine + 16S-rRNA-adenine1408 + 2 Reduced-2Fe-2S-Ferredoxins <=> S-Adenosyl-homocysteine + L-Methionine + 5'-Deoxyadenosine + 23S-rRNA-2-O-methyladenosine1067 + 2 Oxidized-2Fe-2S-Ferredoxins (rxn43069)